MNXR204346: reaction in the MetaNetX namespace

Reaction: (2E)-tetradecenoyl-CoA (MNXM1104173) + (S)-carnitine (MNXM1105736) = (5Z)-tetradecenoylcarnitine (MNXM172827) + CoA (MNXM727276)
Mass and charge balanced.
Compounds:
- (2E)-tetradecenoyl-CoA (MNXM1104173; chebi:61405), C35H56N7O17P3S, charge -4, SMILES CCCCCCCCCCC/C=C/C(=O)SCCNC(=O)CCNC(=O)[C@H](O)C(C)(C)COP(=O)([O-])OP(=O)([O-])OC[C@H]1O[C@@H](N2C=NC3=C2N=CN=C3N)[C@H](O)[C@@H]1OP(=O)([O-])[O-]
- (S)-carnitine (MNXM1105736; chebi:11060), C7H15NO3, charge 0, SMILES C[N+](C)(C)C[C@@H](O)CC(=O)[O-]
- (5Z)-tetradecenoylcarnitine (MNXM172827; chebi:73060), C21H39NO4, charge 0, SMILES CCCCCCCC/C=C\CCCC(=O)OC(CC(=O)[O-])C[N+](C)(C)C
- CoA (MNXM727276; chebi:57287), C21H32N7O16P3S, charge -4, SMILES CC(C)(COP(=O)([O-])OP(=O)([O-])OC[C@H]1O[C@@H](N2C=NC3=C2N=CN=C3N)[C@H](O)[C@@H]1OP(=O)([O-])[O-])[C@@H](O)C(=O)NCCC(=O)NCCS

The same reaction in each source database:
- VMH C141CPT1: L-Carnitine + tetradecenoylcoa => Coenzyme A + tetradecenoyl carnitine
